Compound: Zymosterol
KEGG compound C05437
Also called: Delta8,24-Cholestadien-3beta-ol; 5alpha-Cholesta-8,24-dien-3beta-ol

## Properties
  Formula: C27H44O
  Exact mass: 384.3392
  Mol weight: 384.64

## Reactions
  Cycloartenol <=> Zymosterol (R03765)
  S-Adenosyl-L-methionine + Zymosterol <=> S-Adenosyl-L-homocysteine + Fecosterol (R04427, EC 2.1.1.41)
  Zymosterol <=> 5alpha-Cholesta-7,24-dien-3beta-ol (R04804, EC 5.3.3.5)
  Zymosterol + NADPH + H+ <=> 5alpha-Cholest-8-en-3beta-ol + NADP+ (R07498, EC 1.3.1.72)
  Zymosterone + NADPH + H+ <=> Zymosterol + NADP+ (R12405, EC 1.1.1.270)

## Pathways
  Steroid biosynthesis (map00100)
  Metabolic pathways (map01100)
  Biosynthesis of secondary metabolites (map01110)

## Modules
  Cholesterol biosynthesis, FPP => cholesterol (M00101)
  Ergocalciferol biosynthesis, FPP => ergosterol/ergocalciferol (M00102)

## Classification
  Lipids > ST  Sterol lipids > ST01 Sterols > ST0101 Cholesterol and derivatives

## Cross-references
  CAS: 128-33-6
  PubChem: 7800
  LIPIDMAPS: LMST01010066
  KNApSAcK: C00023749
  NIKKAJI: J10.048J
